Dextroamphetamine
KEGG compound C07884
Also called: Dexamfetamine; d-Amphetamine

## Properties
Formula: C9H13N
Exact mass: 135.1048
Mol weight: 135.21

## Classification
Prodrugs [br08324.html]

## Comment
Same as: D03740

## Cross-references
CAS: 51-64-9
PubChem: 10086
PDB-CCD: 1WE[PDBj]
NIKKAJI: J4.121A
